developmentally-regulated GTP-binding protein 1
KEGG ortholog K06944
Symbol: DRG1, RBG1
EC: 3.6.5.-

Pathways:
Peroxisome - yeast (map04149)

Diseases:
Tan-Almurshedi syndrome (H02752)

Functional classification:
KEGG Orthology (KO) > Brite Hierarchies > Protein families: genetic information processing > Translation factors
KEGG Orthology (KO) > Brite Hierarchies > Protein families: genetic information processing > Chromosome and associated proteins
Translation factors > Eukaryotic type > Elongation factors > Elongation associated factors
Chromosome and associated proteins > Eukaryotic type > Centrosome formation proteins > Microtubules and associated factors > Microtubule-associated proteins
Chromosome and associated proteins > Eukaryotic type > Centrosome formation proteins > Spindle formation proteins

Genes in model organisms:
Homo sapiens (human): DRG1
Mus musculus (house mouse): Drg1
Drosophila melanogaster (fruit fly): 128up
Caenorhabditis elegans (nematode): C02F5.3, T28D6.6
Saccharomyces cerevisiae (budding yeast): RBG1
Arabidopsis thaliana (thale cress): DRG1, AT1G72660, AT4G39520
Rattus norvegicus (rat): Drg1
Danio rerio (zebrafish): drg1
Schizosaccharomyces pombe (fission yeast): gtp1, SPOM_SPAC9.07C
Oryza sativa japonica (Japanese rice): 4343980

Cross-references:
COG: COG1163

References:
Markolovic S et al. The Jumonji-C oxygenase JMJD7 catalyzes (3S)-lysyl hydroxylation of TRAFAC GTPases. Nat Chem Biol 14:688-695 (2018) doi:10.1038/s41589-018-0071-y
Schellhaus AK et al. Developmentally Regulated GTP binding protein 1 (DRG1) controls microtubule dynamics. Sci Rep 7:9996 (2017) doi:10.1038/s41598-017-10088-5
Wout PK et al. Saccharomyces cerevisiae Rbg1 protein and its binding partner Gir2 interact on Polyribosomes with Gcn1. Eukaryot Cell 8:1061-71 (2009) doi:10.1128/EC.00356-08
